Pathway figure: Human intermuscular adipose tissue (IMAT) revealed a downregulation of key pathways associated with insulin resistance
Paper: Intermuscular adipose tissue directly modulates skeletal muscle insulin sensitivity in humans. Stephan Sachs, et al. Am J Physiol Endocrinol Metab. 2019 May 1;316(5):E866-E879. PMC6580171, Fig. 4
Text mining of the figure suggests these Homo sapiens genes: CISH, SOCS1, STAM, BCL2, MCL1, PTPN2, PIAS4, CSF2, PIM1, BCL2L1, STAT1, CCND2, JAK3, CNTFR, MYC, CNTF, AOX1, IRF9, FHL1, CREBBP, EGF, GFAP, PTPN11, SOS1, HRAS, RAF1, GRB2, PIK3CD, MTOR, AKT1, MT-CYB, MIA, CYC1, SDHA, ATP12A, MT-ND2, MT-ND1, NDUFS1, NDUFS2, NDUFV2, MT-ND3, MT-ND4, MT-ND6, NDUFA12, NDUFA10, NDUFA13, NDUFA1, NDUFAB1, NDUFB1, NDUFB2, SDHC, MT-CO1, COX7B, COX17

Caption: Pathway analysis of human intermuscular adipose tissue (IMAT) revealed a downregulation of key pathways associated with insulin resistance. Green indicates a positive correlation whereas red indicates a negative correlation between the patient’s gene expression and insulin sensitivity. Key genes like the insulin receptor (INSR), the serine-threonine protein kinase (AKT), and the glucose transporter GLUT4 (SLC2A4) were positively associated with insulin sensitivity, and therefore were downregulated in patients with low insulin sensitivity (A). The MAPK (B) and JAK/STAT (C) signaling pathways were inversely related to insulin sensitivity. Oxidative phosphorylation (D) was associated with insulin sensitivity, and therefore is consistent with mitochondrial dysfunction in insulin-resistant individuals. [KEGG pathways () in panels A–D redrawn with permission. Copyright 2018 Kanehisa Laboratories.]
